Regulated entity: RFX complex
Type: complex
Organism: Homo sapiens
Identifier: SIGNOR-C104
Members: RFXAP, RFXANK, RFX5

Curated causal relations that act on it:
RFX5 (DNA-binding protein RFX5) is a component of RFX complex (complex).
  Evidence (PMID 10825209; in vitro): RFXANK and RFXAP bind to each other and form a heterodimer (step 1) that subsequently interacts with RFX5 Upon binding, the conformation of RFX5 changes (step 2) in a way that enables the RFX complex to bind to DNA (step 3) and to recruit other proteins that are required for the transcription of MHC II genes

RFXANK (DNA-binding protein RFXANK) is a component of RFX complex (complex).
  Evidence (PMID 10825209; in vitro): RFXANK and RFXAP bind to each other and form a heterodimer (step 1) that subsequently interacts with RFX5 Upon binding, the conformation of RFX5 changes (step 2) in a way that enables the RFX complex to bind to DNA (step 3) and to recruit other proteins that are required for the transcription of MHC II genes

RFXAP (Regulatory factor X-associated protein) is a component of RFX complex (complex).
  Evidence (PMID 10825209; in vitro): RFXANK and RFXAP bind to each other and form a heterodimer (step 1) that subsequently interacts with RFX5 Upon binding, the conformation of RFX5 changes (step 2) in a way that enables the RFX complex to bind to DNA (step 3) and to recruit other proteins that are required for the transcription of MHC II genes